formaldehyde transketolase
Rhea reaction RHEA:24264

Enzyme classification: EC 2.2.1.3, formaldehyde transketolase
Equation: D-xylulose 5-phosphate + formaldehyde = dihydroxyacetone + D-glyceraldehyde 3-phosphate
Participants:
- D-xylulose 5-phosphate [D-xylulose 5-phosphate(2−)]: CHEBI:57737; formula C5H9O8P, charge -2; SMILES O=C(CO)[C@@H](O)[C@H](O)COP(=O)([O-])[O-]
- formaldehyde: CHEBI:16842; formula CH2O, charge 0; SMILES C=O
- dihydroxyacetone: CHEBI:16016; formula C3H6O3, charge 0; SMILES O=C(CO)CO
- D-glyceraldehyde 3-phosphate [D-glyceraldehyde 3-phosphate(2−)]: CHEBI:59776; formula C3H5O6P, charge -2; SMILES O=C[C@H](O)COP(=O)([O-])[O-]
Reaction SMILES (left to right): O=C(CO)[C@@H](O)[C@H](O)COP(=O)([O-])[O-].[H]C([H])=O>>O=C(CO)CO.[H]C(=O)[C@H](O)COP(=O)([O-])[O-]
Status: approved, chemically balanced.
Gene Ontology function: GO:0047896 formaldehyde transketolase activity
Cross-references: MetaCyc FORMALDEHYDE-TRANSKETOLASE-RXN; KEGG R01440

Enzymes curated in Swiss-Prot (2 proteins, 2 organisms):
- Candida boidinii (Yeast): DAS1, Dihydroxyacetone synthase (O93884)
- Pichia angusta (Yeast) (Hansenula polymorpha): DAS, Dihydroxyacetone synthase (P06834)

Literature: PMID:7074134, PMID:7249920, PMID:6276498
